R2D2
KEGG ortholog K18421
Symbol: R2D2

Functional classification
  KEGG Orthology (KO) > Brite Hierarchies > Protein families: genetic information processing > Chromosome and associated proteins
  Chromosome and associated proteins > Eukaryotic type > Gene silencing > microRNA pathway > RISC loading complex

Genes in model organisms
  Drosophila melanogaster (fruit fly): r2d2

References
  Nishida KM et al. Roles of R2D2, a cytoplasmic D2 body component, in the endogenous siRNA pathway in Drosophila. Mol Cell 49:680-91 (2013) PMID:23375501
